L-tryptophan biosynthesis in Streptococcus pneumoniae (strain CGSP14)

Class: Amino-acid biosynthesis

Sub-pathway: L-tryptophan from chorismate
Step 2 of 5: Anthranilate phosphoribosyltransferase, gene trpD (SPCG_1799), UniProt B2ISS4, EC 2.4.2.18
  N-(5-phospho-beta-D-ribosyl)anthranilate + diphosphate = 5-phospho-alpha-D-ribose 1-diphosphate + anthranilate [RHEA:11768]
  Cofactors: Mg(2+)
  Function: Catalyzes the transfer of the phosphoribosyl group of 5-phosphorylribose-1-pyrophosphate (PRPP) to anthranilate to yield N-(5'-phosphoribosyl)-anthranilate (PRA).
  Evidence for the pathway: by sequence model
Step 4 of 5: Indole-3-glycerol phosphate synthase, gene trpC (SPCG_1798), UniProt B2ISS3, EC 4.1.1.48
  1-(2-carboxyphenylamino)-1-deoxy-D-ribulose 5-phosphate + H(+) = (1S,2R)-1-C-(indol-3-yl)glycerol 3-phosphate + CO2 + H2O [RHEA:23476]
  Evidence for the pathway: by sequence model
Step 5 of 5: Tryptophan synthase beta chain, gene trpB (SPCG_1796), UniProt B2ISS1, EC 4.2.1.20
  (1S,2R)-1-C-(indol-3-yl)glycerol 3-phosphate + L-serine = D-glyceraldehyde 3-phosphate + L-tryptophan + H2O [RHEA:10532]
  Cofactors: pyridoxal 5'-phosphate
  Evidence for the pathway: by sequence model
